Organism: Homo sapiens

Steps (the source gives no order):

Reaction 1: NTN4 binds laminins with gamma-1, gamma-3
NTN4 [plasma membrane] + Laminins with gamma-1, gamma-3 [extracellular region] -> NTN4:Laminins with gamma-1, gamma-3 [plasma membrane]
Netrins are a family of extracellular proteins that include axonal guidance factors. They have N-terminal domains that are homologous to the LN domains of laminins. Netrin-4 (NTN4), but not other forms of netrin, bind laminin gamma-1 and gamma-3 short arms in the basement membrane, suggesting a role in regulating basement membrane formation (Schneiders et al. 2007). NTN4 has been found associated in a functional complex with laminin gamma-1 chain and integrin alpha6beta1, suggesting a role in regulation of neurogenesis in the olfactory system (Staquicini et al. 2009).
Where:
  Laminins with gamma-1, gamma-3 = any of Laminin-1, Laminin-3, Merosin, Laminin-12, Laminin-4, Laminin-6, Laminin-7, Laminin-8, Laminin-9, Laminin-14, Laminin-511, Laminin-11
  Laminin-1 = complex of LAMC1, LAMB1, LAMA1
  Laminin-3 = complex of LAMC1, LAMB2, LAMA1
  Merosin = complex of LAMC1, LAMB1, LAMA2
  Laminin-12 = complex of LAMC3, LAMB1, LAMA2
  Laminin-4 = complex of LAMC1, LAMB2, LAMA2
  Laminin-6 = complex of LAMC1, LAMA3, LAMB1
  Laminin-7 = complex of LAMC1, LAMA3, LAMB2
  Laminin-8 = complex of LAMC1, LAMB1, LAMA4
  Laminin-9 = complex of LAMC1, LAMB2, LAMA4
  Laminin-14 = complex of LAMC3, LAMB2, LAMA4
  Laminin-511 = complex of LAMC1, LAMA5, LAMB1
  Laminin-11 = complex of LAMC1, LAMA5, LAMB2
  NTN4:Laminins with gamma-1, gamma-3 = complex of NTN4, Laminins with gamma-1, gamma-3
References, PMID: 17588941, 19193855

Reaction 2: Discoidin domain receptor 1 binds collagens
DDR1 dimer [plasma membrane] + DDR1-binding collagens [extracellular region] -> DDR1 dimer:Collagen type I, II, III, IV, V, XI fibrils [plasma membrane]
Discoidin domain receptors (DDRs) are a subfamily of receptor tyrosine kinases, the only members known to respond to an ECM component. DDR1 binds several of the major fibrillar collagens (types I, II, III, and V) and the non-fibrillar collagen IV (Shrivastava et al. 1997, Vogel et al. 1997, Hou et al. 2001). DDR proteins bind collagen as dimers (Leitinger 2003, 2011). DDR1 is mostly found in epithelial cells and leukocytes. It control developmental processes and regulates cell adhesion, migration, proliferation, and remodelling of the extracellular matrix by controlling the expression and activity of matrix metalloproteinases (Leitinger & Hohenester 2007).
Where:
  DDR1 dimer = complex of 2 DDR1
  DDR1-binding collagens = any of Collagen type I fibril, Collagen type II fibril, Collagen type III fibril, Collagen V, Collagen IV, Collagen type XI fibril
  Collagen IV = any of Collagen type IV alpha1.alpha1.alpha2 network, Collagen type IV alpha1.alpha2.alpha5.alpha6 network, Collagen type IV alpha3.alpha4.alpha5 network
  DDR1 dimer:Collagen type I, II, III, IV, V, XI fibrils = complex of DDR1-binding collagens, DDR1 dimer
References, PMID: 17141492, 9659900, 21568710, 12611880, 11254672, 9659899

Reaction 3: Dystroglycan binds AGRN and HSPG2
Dystroglycan [plasma membrane] + AGRN, HSPG2 [extracellular region] -> Dystroglycan:AGRN:HSPG2 [plasma membrane]
Alpha-dystroglycan (DG) binds G domain-like sequences in other extracellular matrix molecules such as AGRN (agrin) (Gee et al. 1994, Campanelli et al. 1994, Sugiyama et al. 1994, Yamada et al. 1996, Gesemann et al. 1996) and HSPG2 (perlecan) (Peng et al. 1998, Talts et al. 1999). DG knockout mice exhibit severe disruption of basement membranes and embryonic stem cells fail to deposit laminin, suggesting a role for DG in laminin matrix formation (Henry & Campbell 1998). Conditional ablation of DG expression in cultured mammary epithelial cells disrupted laminin-111-induced polarity and beta-casein production, and abolished laminin binding and assembly on the cell surface. Dystroglycan re-expression restored these deficiencies (Weir et al. 2006).
Where:
  Dystroglycan = complex of DAG1(30-653), DAG1(654-895)
  AGRN, HSPG2 = any of AGRN(30-2068), HSPG2(22-4391)
  Dystroglycan:AGRN:HSPG2 = complex of Dystroglycan, AGRN, HSPG2
References, PMID: 8205617, 10022829, 8607994, 9865703, 8043271, 8798547, 9791728, 16968749, 8205616

Reaction 4: Dystroglycan binds NRXN1
Dystroglycan + NRXN1(31-1477) -> Dystroglycan:NRXN1
Takes place in: plasma membrane
Dystroglycan binds specifically to a subset of neurexin LNS domains in a tight interaction that requires the glycosylation of dystroglycan and is regulated by neurexin alternative splicing. Alpha-dystroglycan binds G domain-like sequences in neurexin-1-alpha (NRXN1) (Sugita et al. 2001).
Where:
  Dystroglycan:NRXN1 = complex of Dystroglycan, NRXN1(31-1477)
References, PMID: 11470830

Reaction 5: Discoidin domain receptor 2 binds collagens
DDR2-binding collagens [extracellular region] + DDR2 dimer [plasma membrane] -> DDR2 dimer:Collagen type I, II, III, V, X fibrils [plasma membrane]
Discoidin domain receptors (DDRs) are a subfamily of receptor tyrosine kinases, the only members known to respond to an ECM component. DDR2 binds the major fibrillar collagens types I, II, III, and V) and the non-fibrillar collagen X (Shrivastava et al. 1997, Vogel et al. 1997, Leitinger & Kwan 2006). DDR proteins bind collagen as dimers (Leitinger 2003, 2011). DDR2 is confined to mesenchymal cells where it controls developmental processes and regulates cell adhesion, migration, proliferation, and remodelling of the extracellular matrix by controlling the expression and activity of matrix metalloproteinases (Leitinger & Hohenester 2007).
Where:
  DDR2-binding collagens = any of Collagen type I fibril, Collagen type II fibril, Collagen type III fibril, Collagen V, Collagen type X fibril
  DDR2 dimer = complex of 2 DDR2
  DDR2 dimer:Collagen type I, II, III, V, X fibrils = complex of DDR2-binding collagens, DDR2 dimer
References, PMID: 17141492, 9659900, 21568710, 16806867, 12611880, 11254672, 9659899

Reaction 6: Dystroglycan binds Laminins and Dystrophin
Dystroglycan [plasma membrane] + Laminins [extracellular region] + DMD [cytosol] -> Dystroglycan:Dystrophin:Laminins [plasma membrane]
Dystroglycan (DG) is a cell-surface laminin receptor. In skeletal muscle it is a central component of the dystrophin-glycoprotein (DGC) complex (Ervasti & Campbell 1991). Mutations in components of the DGC render muscle fibres more susceptible to damage and lead to various types of muscle disorder such as Duchenne muscular dystrophy and limb-girdle muscular dystrophies (Straub & Campbell, 1997, Cohn & Campbell 2000). DG is present as non-covalently associated alpha and beta subunits following cleavage at Ser654. The extracellular alpha subunit binds to laminin-2 (merosin) in the muscle basement membrane while the membrane-associated beta subunit binds dystrophin, which associates with the actin cytoskeleton (Ervasti & Campbell 1993, Yamada et al. 1994, Talts et al. 1999). Alpha-DG also binds the carboxy-terminal G domains of laminin alpha-1 (Gee et al. 1993, Zhou et al. 2012) and alpha-5 (Yu & Talts 2003). G domains are relatively well conserved in all five alpha-laminin chains, so DG is likely to bind all laminin heterotrimers.
Where:
  Laminins = any of Merosin, Laminin-1, Laminin-332, Laminin-3, Laminin-4, Laminin-6, Laminin-7, Laminin-8, Laminin-9, Laminin-511, Laminin-11, Laminin-12, Laminin-14, Laminin-522
  Laminin-332 = complex of LAMC2, LAMB3, LAMA3
  Laminin-522 = complex of LAMC2, LAMA5, LAMB2
  Dystroglycan:Dystrophin:Laminins = complex of Dystroglycan, Laminins, DMD
References, PMID: 8349731, 12519075, 8325873, 10022829, 22159078, 9146999, 1913804, 7925941, 11003781

Reaction 7: Perlecan binds multiple ECM components
HSPG2(22-4391) + HSPG2 interactors -> HSPG2:FGF2(10-155), Fibronectn matrix, Transthyretin tetramer, PDGFA homodimer, PDGFB homodimer
Takes place in: extracellular region
Perlecan (HSPG2) is a modular proteoglycan primarily located in the basement membranes of vascular tissues. It is involved in several developmental processes, both during embryogenesis and in human diseases such as cancer and diabetes (Iozzo et al. 1994). HSPG2 can self-aggregate into dimeric or multimeric forms (Yurchenco et al. 1987) and is involved in heterotypic interactions with numerous extracellular macromolecules (Whitelock et al. 2008, Perlecan entry in MatrixDB). HSPG2's GAG chains mediate interactions with fibroblast growth factor-2 (Vigny et al. 1988, Knox et al. 2002), and nidogens (Entactins, represented elsewhere). The core protein binds fibronectin (Isemura et al. 1987, Heremans et al. 1990, Vlodavsky et al. 1991), transthyretin (Smeland et al. 1997) and platelet-derived growth factor A and B homodimers (Göhring et al. 1998).
Where:
  HSPG2 interactors = any of FGF2(143-288), Fibronectin matrix, Transthyretin tetramer, PDGFA homodimer, PDGFB homodimer
  Transthyretin tetramer = complex of 4 TTR
  PDGFA homodimer = complex of 2 PDGFA
  PDGFB homodimer = complex of 2 PDGFB (82-190)
  HSPG2:FGF2(10-155), Fibronectn matrix, Transthyretin tetramer, PDGFA homodimer, PDGFB homodimer = complex of HSPG2(22-4391), HSPG2 interactors
References, PMID: 18826258, 2140362, 9692901, 11847221, 2954956, 2961742, 9307034, 1926336, 2973466, 1521532

Genes (sub-pathways included) (57): ACTN1, AGRN, CASK, DAG1, DDR1, DDR2, DMD, DRP2, DTNA, DTNB, FGF2, HSPG2, ITGA2, ITGA6, ITGAV, ITGB1, ITGB3, ITGB4, ITGB5, LAMA1, LAMA2, LAMA3, LAMA4, LAMA5, LAMB1, LAMB2, LAMB3, LAMC1, LAMC2, LAMC3, NRXN1, NTN4, PDGFA, PDGFB, PRKCA, SDC1, SDC2, SDC3, SDC4, SGCA, SGCB, SGCD, SGCE, SGCG, SGCZ, SNTA1, SNTB1, SNTB2, SNTG2, SSPN, TGFB1, THBS1, TNC, TRAPPC4, TTR, UTRN, VTN

Name of the pathway: Non-integrin membrane-ECM interactions
Reactome R-HSA-3000171; GO: extracellular matrix organization (GO:0030198)

Parent pathway: Extracellular matrix organization
Contains the pathways:
- Formation of the dystrophin-glycoprotein complex (DGC)
- Syndecan interactions

Several non-integrin membrane proteins interact with extracellular matrix proteins. Transmembrane proteoglycans may associate with integrins and growth factor receptors to influence their function, or they can signal independently, often influencing the actin cytoskeleton.
References, PMID: 20565253, 15039999